GIPC2 (Homo sapiens): relations recorded in Comparative Toxicogenomics Database
Gene-to-gene relations here were derived automatically, often by joining two papers through a shared chemical. They need not mean that one gene acts on the other.

GIPC2 is affected by 17beta-estradiol [PMID 20106945]; 4,4'-sulfonyldiphenol [PMID 31601247]; CGP 52608 [PMID 28238834]; Licochalcone B [PMID 33647349]; O-methyleugenol [PMID 32234424]; S-(1,2-dichlorovinyl)-L-cysteine [PMID 35811015]; aflatoxin B1 [PMID 27153756]; arsenite(3-) [PMID 23974009]; azathioprine [PMID 22623647]; benzo[a]pyrene [PMID 20106945, 21632981, 27901495, 32234424]; bisphenol A [PMID 30903817, 31601247]; caffeine [PMID 35688186]; cobalt dichloride [PMID 19320972]; copper(II) sulfate [PMID 19549813]; cyclosporin A [PMID 20106945, 25562108]; dicrotophos [PMID 28302478]; fulvestrant [PMID 31601247]; lipopolysaccharide [PMID 35811015]; nickel atom [PMID 24768652, 25583101]; paracetamol [PMID 29067470]; perfluorooctanoic acid [PMID 26879310]; quercetin [PMID 21632981].
GIPC2 is in a complex with RORA.